# Free methionine-R-sulfoxide reductase (msrC, b1832, UniProt P76270)

Organism: Escherichia coli K-12 MG1655
EC: 1.8.4.14
Specific function: Catalyzes the reversible oxidation-reduction of the R-enantiomer of free methionine sulfoxide to methionine. Specific for free L-methionine-(R)-S-oxide. Catalyzes the reversible oxidation-reduction of the R-enantiomer of free methionine sulfoxide to methionine. Specific for free L-methionine-(R)-S-oxide.

## Reactions
L-Methionine + thioredoxin disulfide + Water => L-Methionine (R)-S-oxide + thioredoxin

## Metabolites
L-Methionine; L-Methionine (R)-S-oxide; L-Methionine-(S)-S-oxide; Water

## References
PMID 16021622, PMID 9278503, PMID 10493123, PMID 16738553, PMID 9097040, PMID 17535911